MNXR106552: N-carbamoyl-L-aspartate amidohydrolase

Reaction: L-aspartate (MNXM1364497) + CO2 (MNXM13) + NH4(+) (MNXM729302) = 2 H(+) (MNXM1) + N-carbamoyl-L-aspartate (MNXM465) + H2O (WATER)
Mass and charge balanced.
Compounds:
- L-aspartate (MNXM1364497; chebi:29991), C4H6NO4, charge -1, SMILES [NH3+][C@@H](CC(=O)[O-])C(=O)[O-]
- CO2 (MNXM13; chebi:16526), CO2, charge 0, SMILES O=C=O
- NH4(+) (MNXM729302; chebi:28938), H4N, charge 1, SMILES [H][N+]([H])([H])[H]
- H(+) (MNXM1; mnx:PROTON), H, charge 1, SMILES [H+]
- N-carbamoyl-L-aspartate (MNXM465; chebi:32814), C5H6N2O5, charge -2, SMILES NC(=O)N[C@@H](CC(=O)[O-])C(=O)[O-]
- H2O (WATER; mnx:WATER), H2O, charge 0, SMILES [H]O[H]
EC numbers: 3.5.1.7 (ureidosuccinase)

The same reaction in each source database:
- BiGG ASLP: N-Carbamoyl-L-aspartate + 2 H+ + H2O H2O = L-Aspartate + CO2 CO2 + Ammonium
- KEGG R00484 (N-carbamoyl-L-aspartate amidohydrolase): N-Carbamoyl-L-aspartate + H2O <=> L-Aspartate + CO2 + Ammonia
- MetaCyc UREIDOSUCCINASE-RXN: 2 H+ + N-carbamoyl-L-aspartate + H2O = ammonium + CO2 + L-aspartate
- Rhea 14365: N-carbamoyl-L-aspartate + H2O + 2 H(+) = L-aspartate + NH4(+) + CO2
- ModelSEED rxn00341 (N-Carbamoyl-L-aspartate amidohydrolase; N-carbamoyl-L-aspartate amidohydrolase; R00484; ureidosuccinase): H2O + 2 H+ + N-Carbamoyl-L-aspartate = CO2 + NH3 + L-Aspartate
- ModelSEED rxn43279: H2O + 2 H+ + N-Carbamoyl-L-aspartate = CO2 + L-Aspartate + NH4+
